Nfkbie (MGI:MGI:1194908)
Organism: Mus musculus
Type: Gene Ontology causal activity model

Annotated activities:
- Nfkbie acts causally upstream of or within negative regulation of DNA-templated transcription [automatically integrated combinatorial: PMID 12819136]